PSMD3: innate immunity interactions
Curated in InnateDB. Organism: Homo sapiens.

- CIITA interacts with PSMD3 (physical association; PSMD3 dna). chromatin immunoprecipitation assays, lymphocyte, Burkitt lymphoma cell line, PMID 18437201
- PSMD3 interacts with TRAF6 (physical association). tandem affinity purification, PMID 14743216; anti tag coimmunoprecipitation, embryonic kidney cell line, PMID 14743216; affinity chromatography technology, PMID 14743216